PLXDC2: innate immunity interactions
Curated in InnateDB. Organism: Homo sapiens.

Complex of 10 interactors (physical association). anti tag coimmunoprecipitation, epithelial cell, embryonic kidney cell line, PMID 21903422